# Moexipril
KEGG compound C07704

Properties:
Formula: C27H34N2O7
Exact mass: 498.2366
Mol weight: 498.57

Comment:
Same as: D08225

Cross-references:
CAS: 103775-10-6
PubChem: 9906
ChEBI: 6960
NIKKAJI: J557.758F
